MNXR184804: reaction in the MetaNetX namespace

Reaction: 2 S-adenosyl-L-homocysteine + 8 CO2 + O(3)-[S-(3-{(1R,2S,6S,8R)-2,8-dimethyl-3-[(E)-prop-1-enyl]-4,5-didehydrodecalin-2-yl}-3-oxopropanoyl)pantetheine-4'-phosphoryl]-L-serine residue + 8 NADP(+) + 8 CoA + 6 H2O = 8 malonyl-CoA + 2 S-adenosyl-L-methionine + 8 NADPH + ACP
Not balanced or not checked.
Compounds:
- S-adenosyl-L-homocysteine (MNXM1102167; chebi:57856), C14H20N6O5S, charge 0, SMILES NC1=NC=NC2=C1N=CN2[C@@H]1O[C@H](CSCC[C@H]([NH3+])C(=O)[O-])[C@@H](O)[C@H]1O
- CO2 (MNXM13; chebi:16526), CO2, charge 0, SMILES O=C=O
- O(3)-[S-(3-{(1R,2S,6S,8R)-2,8-dimethyl-3-[(E)-prop-1-enyl]-4,5-didehydrodecalin-2-yl}-3-oxopropanoyl)pantetheine-4'-phosphoryl]-L-serine residue (MNXM147665; chebi:142062), C32H49N3O10PS*2, charge -1, SMILES [*]N[C@@H](COP(=O)([O-])OCC(C)(C)[C@@H](O)C(=O)NCCC(=O)NCCSC(=O)CC(=O)[C@@]1(C)[C@@H]2CC[C@@H](C)C[C@H]2C=C[C@H]1/C=C/C)C([*])=O
- NADP(+) (MNXM5; chebi:58349), C21H25N7O17P3, charge -3, SMILES NC(=O)C1=CC=C[N+]([C@@H]2O[C@H](COP(=O)([O-])OP(=O)([O-])OC[C@H]3O[C@@H](N4C=NC5=C4N=CN=C5N)[C@H](OP(=O)([O-])[O-])[C@@H]3O)[C@@H](O)[C@H]2O)=C1
- CoA (MNXM727276; chebi:57287), C21H32N7O16P3S, charge -4, SMILES CC(C)(COP(=O)([O-])OP(=O)([O-])OC[C@H]1O[C@@H](N2C=NC3=C2N=CN=C3N)[C@H](O)[C@@H]1OP(=O)([O-])[O-])[C@@H](O)C(=O)NCCC(=O)NCCS
- H2O (WATER; mnx:WATER), H2O, charge 0, SMILES [H]O[H]
- malonyl-CoA (MNXM1106093; chebi:57384), C24H33N7O19P3S, charge -5, SMILES CC(C)(COP(=O)([O-])OP(=O)([O-])OC[C@H]1O[C@@H](N2C=NC3=C2N=CN=C3N)[C@H](O)[C@@H]1OP(=O)([O-])[O-])[C@@H](O)C(=O)NCCC(=O)NCCSC(=O)CC(=O)[O-]
- S-adenosyl-L-methionine (MNXM1363767; chebi:59789), C15H23N6O5S, charge 1, SMILES C[S+](CC[C@H]([NH3+])C(=O)[O-])C[C@H]1O[C@@H](N2C=NC3=C2N=CN=C3N)[C@H](O)[C@@H]1O
- NADPH (MNXM738702; chebi:57783), C21H26N7O17P3, charge -4, SMILES NC(=O)C1=CN([C@@H]2O[C@H](COP(=O)([O-])OP(=O)([O-])OC[C@H]3O[C@@H](N4C=NC5=C4N=CN=C5N)[C@H](OP(=O)([O-])[O-])[C@@H]3O)[C@@H](O)[C@H]2O)C=CC1
- ACP (MNXM740696; seedM:cpd11493)

The same reaction in each source database:
- ModelSEED rxn42809: 8 NADPH + 2 S-Adenosyl-L-methionine + 14 H+ + 8 Malonyl-CoA + ACP = 6 H2O + 8 NADP + 8 CoA + 8 CO2 + 2 S-Adenosyl-homocysteine + CPD-17994
